Wound healing
Atlas of Inflammation Resolution. Organism: Homo sapiens.

Steps:
- PGE2 [secreted] may activate keratinocyte response [keratinocyte] (PMID 27180275)
- IL10 [m2macrophage] => IL10 [secreted] (transport; PMID 27180275)
- EGF may activate epithelium regeneration (PMID 27180275)
- RvD1 may activate keratinocyte response [keratinocyte] (PMID 22374140)
- RvD1 activates FPR2 [endothelialcell] (PMID 29643724)
- FPR2 [endothelialcell] may inhibit ROS [endothelialcell] (PMID 29643724)
- FPR2 [endothelialcell] may inhibit CYBB [endothelialcell] (PMID 29643724)
- FPR2 [endothelialcell] may activate NFE2L2 [endothelialcell] (PMID 29643724)
- FPR2 [endothelialcell] may activate glutathione [endothelialcell] (PMID 29643724)
- FPR2 [endothelialcell] may inhibit NOX4 [endothelialcell] (PMID 29643724)
- Proteolytic enzymes [endothelialcell] => Proteolytic enzymes [secreted] (transport; PMID 27180275)
- Proteolytic enzymes [secreted] inhibits Basal lamina (PMID 27180275)
- matrix metalloproteinases [fibroblast] => matrix metalloproteinases [secreted] (transport; PMID 27180275)
- matrix metalloproteinases [secreted] inhibits Basal lamina (PMID 27180275)
- COL3A1 => (degraded) (PMID 27180275)
- ECM components [fibroblast] => ECM components [secreted] (transport; PMID 27180275)
- ECM components [secreted] activates granulation tissue (PMID 27180275)
- granulation tissue may activate cell adhesion (PMID 27180275)
- (degraded) may activate endothelial migration (PMID 27180275)
- endothelial migration may activate angiogenesis (PMID 27180275)
- NO [macrophages] => NO [secreted] (transport; PMID 27180275)
- NO [secreted] may activate epithelium regeneration (PMID 27180275)
- TLR7 [plasmacytoiddendriticcells] may activate Type I Interferons [plasmacytoiddendriticcells] (PMID 27180275)
- Type I Interferons [plasmacytoiddendriticcells] => Type I Interferons [secreted] (transport; PMID 27180275)
- TLR9 [plasmacytoiddendriticcells] may activate Type I Interferons [plasmacytoiddendriticcells] (PMID 27180275)
- FGF7 [cdtcells] => FGF7 [secreted] (transport; PMID 27180275)
- FGF7 [secreted] activates FGFR2 [keratinocyte] (PMID 27180275)
- FGF7 [secreted] may activate epithelium regeneration (PMID 27180275)
- FGFR2 [keratinocyte] activates keratinocyte response [keratinocyte]
- IGF1 [cdtcells] => IGF1 [secreted] (transport; PMID 27180275)
- IGF1 [secreted] activates IGF1R [keratinocyte] (PMID 27180275)
- IGF1 [secreted] may activate epithelium regeneration (PMID 27180275)
- IGF1R [keratinocyte] activates keratinocyte response [keratinocyte]
- F2 may activate angiogenesis (PMID 27180275)
- NGF may activate epithelium regeneration (PMID 27180275)
- COL1A2 [myofibroblast] => COL1A2 [secreted] (transport; PMID 27180275)
- COL1A1 [myofibroblast] => COL1A1 [secreted] (transport; PMID 27180275)
- ACTA2 [myofibroblast] => ACTA2 [secreted] (transport; PMID 27180275)
- ACTA2 [secreted] => wound constriction [secreted] (transport; PMID 27180275)
- TGFB [m2macrophage] => TGFB [secreted] (transport; PMID 27180275)
- TGFB [secreted] may activate fibroblast response [fibroblast] (PMID 27180275)
- VEGF [m2macrophage] => VEGF [secreted] (transport; PMID 27180275)
- VEGF [secreted] activates VEGFR (KDR, FLT4, FLT1) [endothelialcell] (PMID 27180275)
- VEGF [secreted] may activate angiogenesis (PMID 27180275)
- VEGFR (KDR, FLT4, FLT1) [endothelialcell] activates endothelial cell proliferation [endothelialcell] (PMID 27180275)
- IL1RN [m2macrophage] => IL1RN [secreted] (transport; PMID 27180275)
- IL1R2 [m2macrophage] => IL1R2 [secreted] (transport; PMID 27180275)
- IGF1 [m2macrophage] => IGF1 [secreted] (transport; PMID 27180275)
- CD40 [lymphocyte] may activate NFKB [fibroblast] (PMID 27180275)
- NFKB [fibroblast] activates PTGS2 [fibroblast] (PMID 27180275)
- NFKB [fibroblast] activates IL6 [fibroblast] (PMID 27180275)
- NFKB [fibroblast] activates CXCL8 [fibroblast] (PMID 27180275)
- NFKB [fibroblast] activates Hyaluronic acid [fibroblast] (PMID 27180275)
- CXCL12 [fibroblast] => CXCL12 [secreted] (transport; PMID 27180275)
- CXCL12 [secreted] activates CXCR4 [lymphocyte] (PMID 27180275)
- CXCR4 [lymphocyte] may activate lymphocyte chemotaxis [lymphocyte] (PMID 27180275)
- anandamide may inhibit TNF [keratinocyte] (PMID 27180275)
- anandamide may inhibit CCL2 [keratinocyte] (PMID 27180275)
- Sphingosylphosphorylcholine may activate keratinocyte response [keratinocyte] (PMID 27180275)
- Sphingosylphosphorylcholine may activate IL6 [fibroblast] (PMID 27180275)
- Sphingosylphosphorylcholine may activate CCN2 [fibroblast] (PMID 27180275)
- Sphingosylphosphorylcholine may activate SERPINE1 [fibroblast] (PMID 27180275)
- 14S, 21R-diHDHA may activate VEGF [secreted] (PMID 22374140)
- 14S, 21R-diHDHA may inhibit ROS [endothelialcell] (PMID 22374140)
- AP1 [keratinocyte] may inhibit keratinocyte response [keratinocyte] (PMID 27180275)
- MMP10 [macrophages] => MMP10 [secreted] (transport; PMID 27180275)
- TIMPs (TIMP1, TIMP2, TIMP3, TIMP4) [macrophages] => TIMPs (TIMP1, TIMP2, TIMP3, TIMP4) [secreted] (transport; PMID 27180275)
- platelet activation [activatedplatelet] activates CCL5 [activatedplatelet]
- platelet activation [activatedplatelet] activates FGF2 [activatedplatelet]
- platelet activation [activatedplatelet] activates sphingosine-1-phosphate [activatedplatelet]
- platelet activation [activatedplatelet] activates CXCL4 [activatedplatelet]
- platelet activation [activatedplatelet] activates TGFB [activatedplatelet]
- platelet activation [activatedplatelet] activates PDGF [activatedplatelet]
- platelet activation [activatedplatelet] activates VEGF [activatedplatelet]
- CCL5 [activatedplatelet] => CCL5 [secreted] (transport; PMID 19726630)
- FGF2 [activatedplatelet] => FGF2 [secreted] (transport; PMID 19726630)
- FGF2 [secreted] may activate angiogenesis (PMID 27180275)
- FGF2 [secreted] may activate fibroblast response [fibroblast] (PMID 27180275)
- sphingosine-1-phosphate [activatedplatelet] => sphingosine-1-phosphate [secreted] (transport; PMID 27180275)
- sphingosine-1-phosphate [secreted] may activate keratinocyte response [keratinocyte] (PMID 27180275)
- CXCL4 [activatedplatelet] => CXCL4 [secreted] (transport; PMID 19726630)
- TGFB [activatedplatelet] => TGFB [secreted] (transport; PMID 28712679)
- PDGF [activatedplatelet] => PDGF [secreted] (transport; PMID 28712679)
- PDGF [secreted] activates PDGFR (PDGFRB, PDGFRA) [endothelialcell] (PMID 27180275)
- PDGF [secreted] may activate angiogenesis (PMID 27180275)
- PDGF [secreted] may activate fibroblast response [fibroblast] (PMID 27180275)
- PDGFR (PDGFRB, PDGFRA) [endothelialcell] activates endothelial cell proliferation [endothelialcell] (PMID 27180275)
- VEGF [activatedplatelet] => VEGF [secreted] (transport; PMID 19726630)

Genes: IL10, NFKB1, RELA, CCL5, CXCL12, FGF2, EGF, FGF7, VEGFA, CYBB, COL3A1, COL1A2, COL1A1, TLR7, IGF1, F2, NGF, TGFB1, ACTA2, IL1RN, IL1R2, IL6, CXCL8, PTGS2, TNF, CCL2, CCN2, SERPINE1, PF4, NOX4, NFE2L2, MMP10, TIMP1, TIMP2, TIMP3, TIMP4, FLT4, FLT1

Small molecules and drugs: PGE2, ROS, RvD1, NO, collagen, Hyaluronic acid, anandamide, sphingosine-1-phosphate, Sphingosylphosphorylcholine, 14S, 21R-diHDHA, glutathione

Outcomes and processes: fibroblast response, angiogenesis, endothelial cell proliferation, lymphocyte chemotaxis, wound constriction, cell adhesion, endothelial migration, epithelium regeneration, keratinocyte response, platelet activation